# Zur regulon

Organism: Chloroflexus aggregans DSM 9485
Source: RegPrecise 3
Regulator type: Transcription factor
Regulation mode: repressor
Size: 8 genes in 5 operons
Method: comparative genomics reconstruction; positions are relative to the first gene's start codon

Regulated operons:
Operon fmdB-yciC2
  Site: AAATGATATATTATCTCAATA at -52 (score 5.5)
  fmdB (Cagg_0322): putative regulatory protein, FmdB family
  yciC2 (Cagg_0321): Putative metal chaperone, involved in Zn homeostasis, GTPase of COG0523 family
Operon zur
  Site: TAATGATCCATAGTATCATTA at -2 (score 5.8)
  zur (Cagg_2024): Zinc homeostasis transcriptional regulator Zur, Fur family
Operon COG0701
  Site: TATTGACACACTGTATCAATA at -74 (score 5.8)
  COG0701 (Cagg_2028): predicted permease
Operon yciC
  Sites: TAATGATATAACGTATCATTT at -79 (score 5.8); AATCGAGATAAGGTATCAATG at -20 (score 4.5)
  yciC (Cagg_0608): Putative metal chaperone involved in Zn homeostasis, COG0523 family
Operon znuA-znuC-znuB
  Site: AATTGAAACATAGTTTCATTA at -35 (score 5.9)
  znuA (Cagg_2043): Zinc ABC transporter, periplasmic-binding protein ZnuA
  znuC (Cagg_2044): Zinc ABC transporter, ATP-binding protein ZnuC
  znuB (Cagg_2045): Zinc ABC transporter, permease protein ZnuB

Biological process: Zinc homeostasis
Effector: Zinc ion, (Zn2+)
Regulator family: FUR
Regulator locus tag: Cagg_2024, Cagg_1460
Regulog: Zur - Chloroflexia
